Pathway figure: Hypothetical model
Paper: Regulation of a PRMT5/NF-κB Axis by Phosphorylation of PRMT5 at Serine 15 in Colorectal Cancer. Antja-Voy Hartley, et al. Int J Mol Sci. 2020 May;21(10):3684. PMC7279388, F9
Possible Homo sapiens genes, matched automatically to the figure's text: IL18, NFKBIA, CD40, ARHGEF7, ASCC1, H3P40, RELA, SYT1, GORASP1, WNK1, PRRT2, PRKCA, PRKCB, PRKCD, PRKCE, PRKCG, PRKCH, PRKCI, PRKCQ, PRKCZ, PRKD3, PRMT5, NFKB1, TNF, CCL20, CXCL8

Caption: Hypothetical model. IL-1β stimulation activates the NF-κB pathway and induces PKCι-mediated phosphorylation of PRMT5. Phosphorylation of PRMT5 at S15 mediates the PRMT5-p65 interaction and proximal promoter occupancy of p65 at target genes and thus constitute pivotal mechanisms by which PRMT5 can fine-tune NF-κB activation and target gene expression. Furthermore, S15 phosphorylation mediates IL-1β-induced PRMT5 activity. Together, these potentially serve to facilitate the tumor-associated functions exerted by PRMT5-mediated NF-κB activation, including the enhanced proliferation, anchorage-independent growth, and migration associated with PRMT5 overexpression.
